Target: ADAM17
Organism: Homo sapiens
Identifier: P78536
Protein name: Disintegrin and metalloproteinase domain-containing protein 17

Regulation collected from pathway and interaction resources:
PRKCA (Protein kinase C alpha type) activates ADAM17 [ACSN, PhosphoSite, Wang, iPTMnet, phosphoELM; PMID 11313945, 11940581, 12958364, 15567848, 21386996, 12058067, 18187448, 18722532, 20188673, 21570469, 21586567, 23955714, 26806653]
PRKCB (Protein kinase C beta type) activates ADAM17 [ACSN, Wang; PMID 11313945, 11940581, 12958364, 15567848, 21386996]
PRKCD (Protein kinase C delta type) acts on ADAM17 [ACSN, PhosphoSite, iPTMnet, phosphoELM; PMID 11313945, 11940581, 12958364, 15567848, 21386996]
PRKCE (Protein kinase C epsilon type) acts on ADAM17 [ACSN, PhosphoSite, iPTMnet, phosphoELM; PMID 11313945, 11940581, 12958364, 15567848, 21386996]
TIMP3 (Metalloproteinase inhibitor 3) acts on ADAM17 [BioGRID, Cellinker, HINT, HPRD, LRdb; PMID 12044879, 18638486, 33961781, 20980382]
MAPK3 (Mitogen-activated protein kinase 3) activates ADAM17 [InnateDB, PhosphoNetworks, PhosphoSite, REACH, RLIMS-P, SIGNOR, Sparser, Wang, iPTMnet, phosphoELM; PMID 12058067, 18187448, 21570469]
NOTCH1 (Neurogenic locus notch homolog protein 1) acts on ADAM17 [CellCall, HPRD, KEGG-MEDICUS, Ramilowski2015; PMID 29966664, 10882063, 9620803]
TNF (Tumor necrosis factor) activates ADAM17 [HPRD, REACH, Wang; PMID 10799478, 12135369, 25499189]
AXL (Tyrosine-protein kinase receptor UFO) acts on ADAM17 [Cellinker; PMID 27237127, 31917795]
LCK (Tyrosine-protein kinase Lck) acts on ADAM17 [PhosphoSite; PMID 12621058, 15743820]
MAPK1 (Mitogen-activated protein kinase 1) acts on ADAM17 [InnateDB, PhosphoSite, REACH, iPTMnet; PMID 12058067, 18187448]
MAPK14 (Mitogen-activated protein kinase 14) activates ADAM17 [PhosphoSite, SIGNOR, dbPTM, iPTMnet, phosphoELM; PMID 20188673, 12058067]
PTPN3 (Tyrosine-protein phosphatase non-receptor type 3) acts on ADAM17 [DOMINO, HINT, HPRD, Lit-BM-17, PDZBase, SPIKE; PMID 12207026, 37200868]
TGFA (Protransforming growth factor alpha) acts on ADAM17 [Cellinker, HPRD; PMID 23801765, 11823465]
EGFR (Epidermal growth factor receptor) acts on ADAM17 [Cellinker; PMID 29540993]
ERBB4 (Receptor tyrosine-protein kinase erbB-4) acts on ADAM17 [Cellinker, HPRD, PhosphoPoint; PMID 15534001]
GPR50 (Melatonin-related receptor) activates ADAM17 [SIGNOR; PMID 32405532]
ITGA5 (Integrin alpha-5) acts on ADAM17 [HPMR; PMID 14970227]
SP1 (Transcription factor Sp1) activates ADAM17 [SPIKE, Wang; PMID 19772640]
SRC (Proto-oncogene tyrosine-protein kinase Src) activates ADAM17 [SIGNOR; PMID 25371038]
Signalling regulators without a cited paper, each inhibits ADAM17: ADAM9 [Wang]
Signalling regulators without a cited paper, each activates ADAM17: DUOX1, IRF6, VEGFA [Wang]
Signalling regulators without a cited paper, each acts on ADAM17: EPHB2 [PhosphoPoint]
SP1 (Transcription factor Sp1) induces transcription of ADAM17 [ARACNe-GTEx, DoRothEA-A, ExTRI, HTRI, HTRIdb, TRRUST, DoRothEA confidence A; PMID 19772640, 22705645]
AR (Androgen receptor) regulates transcription of ADAM17 [HTRIdb; PMID 20610535]
FOXP3 (Forkhead box protein P3) regulates transcription of ADAM17 [HTRIdb; PMID 20554955]
SOX9 (Transcription factor SOX-9) induces transcription of ADAM17 [ExTRI, NTNU.Curated; PMID 23548270]
Transcription factors without a cited paper, each regulates transcription of ADAM17: HIF1A [ARACNe-GTEx, TFe, DoRothEA confidence A]
hsa-miR-122a;hsa-miR-122 targets the mRNA of ADAM17 [miRTarBase; PMID 19296470, 19935707]
hsa-miR-145 targets the mRNA of ADAM17 [miRTarBase; PMID 23076445, 23441135]
hsa-miR-124-3p targets the mRNA of ADAM17 [miRTarBase; PMID 23979021]
hsa-miR-152-3p targets the mRNA of ADAM17 [miRTarBase; PMID 24813629]
hsa-miR-222-3p targets the mRNA of ADAM17 [ncRDeathDB; PMID 22677042]
hsa-miR-222-5p targets the mRNA of ADAM17 [ncRDeathDB; PMID 22677042]
hsa-miR-26a-5p targets the mRNA of ADAM17 [miRTarBase; PMID 24375761]
hsa-miR-338 targets the mRNA of ADAM17 [miRTarBase; PMID 26617808]
Phosphorylation at Thr735 by MAPK3 [KEA, PhosphoNetworks, PhosphoSite, REACH, RLIMS-P, SIGNOR, Sparser, phosphoELM; PMID 12058067, 18187448, 21570469]; MAPK14 [PhosphoSite, SIGNOR, dbPTM, phosphoELM; PMID 20188673, 12058067]; MAPK1 [PhosphoSite, REACH; PMID 18187448]; PRKCD [PhosphoSite, phosphoELM]; PRKCE [PhosphoSite, phosphoELM]; PRKCA [PhosphoSite, phosphoELM]
Phosphorylation at Ser819 by LCK [KEA; PMID 12621058, 15743820]
Binding partners, no direction known: DLG1 [DOMINO, HINT, HPRD, IntAct, Lit-BM-17, SPIKE; PMID 12668732, 18930083]; MAD2L1 [HPRD, Lit-BM-17, SPIKE; PMID 10527948, 11741929, 17145710]

Intercellular roles and location: adhesion, cell adhesion, cell surface, cell surface enzyme, cell surface ligand, ecm regulator, extracellular, intracellular, plasma membrane, plasma membrane transmembrane, secreted, transmembrane, transmembrane predicted
SIGNOR pathways: NOTCH Signaling
NetPath pathways: Brain-derived neurotrophic factor (BDNF); Epidermal growth factor receptor (EGFR); Notch
SignaLink pathways: Notch; Nuclear hormone receptor